# RNF19A
Type: protein
Organism: Homo sapiens
Identifier: Q9NV58
Protein name: E3 ubiquitin-protein ligase RNF19A

Curated causal relations that act on it:
- Ub:E2 (complex: E2 conjugating enzyme, Ubiquitin) up-regulates the activity of RNF19A by ubiquitination.
  Evidence (PMID 34199813; Homo sapiens): The ubiquitination process is mediated sequentially by three classes of enzymes consisting of a Ub-activating enzyme E1, a Ub-conjugating enzyme E2, and a Ub ligase E3. Ub is first activated by E1 in an adenosine 5′-triphosphate (ATP)-dependent manner t